Reaction class: C0-C6a:*-O6a:O0+O0-O6a+O6a
KEGG reaction class RC02807 (atom-type changes at the reaction centre, the different atoms and the matched atoms)

Substrate-product pairs:
- CO2 / HCO3-
- CO2 / Carbonic acid

Reactions:
- Carbonic acid <=> CO2 + H2O (R00132)
- HCO3- + H+ <=> CO2 + H2O (R10092)

Pathways:
- Nitrogen metabolism (rn00910)
- Metabolic pathways (rn01100)

Orthologs:
- carbonic anhydrase [EC:4.2.1.1] (K01672)
- carbonic anhydrase [EC:4.2.1.1] (K01673)
- carbonic anhydrase [EC:4.2.1.1] (K01674)
- carbonic anhydrase [EC:4.2.1.1] (K01743)
- carbonic anhydrase 2 [EC:4.2.1.1] (K18245)
- carbonic anhydrase 4 [EC:4.2.1.1] (K18246)
- carbonic anhydrase [EC:4.2.1.1] (K28955)
- carbonic anhydrase [EC:4.2.1.1] (K28956)
